Reaction catalysed:
- 1-O-(trans-cinnamoyl)-beta-D-glucose + an alcohol = an alkyl cinnamate + beta-D-glucose
Rhea reactions: 1-O-(trans-cinnamoyl)-beta-D-glucose + an alcohol = an alkyl cinnamate + beta-D-glucose (RHEA:23524)

This is EC 2.3.1.152, alcohol O-cinnamoyltransferase.
Class: Transferases (EC 2.-.-.-) > Acyltransferases (EC 2.3.-.-) > Transferring groups other than amino-acyl groups (EC 2.3.1.-)
Comments:
- acceptor alcohols (ROH) include methanol, ethanol and propanol.
- No cofactors are required as 1-O-trans-cinnamoyl-beta-D-glucopyranose itself is an 'energy-rich' (activated) acyl-donor, comparable to CoA-thioesters.
- 1-O-trans-Cinnamoyl-beta-D-gentobiose can also act as the acyl donor, but with much less affinity.
